CTP biosynthesis via de novo pathway in Streptococcus pyogenes serotype M1

Class: Pyrimidine metabolism

Sub-pathway: UDP from UMP (UMPK route)
Step 1 of 1: Uridylate kinase, gene pyrH (SPy_0462), UniProt P65938, EC 2.7.4.22
  UMP + ATP = UDP + ADP [RHEA:24400]
  Regulation: Allosterically activated by GTP. Inhibited by UTP.
  Location: Cytoplasm
  Function: Catalyzes the reversible phosphorylation of UMP to UDP.
  Evidence for the pathway: by sequence model

Sub-pathway: CTP from UDP
Step 2 of 2: CTP synthase, gene pyrG (SPy_1894), UniProt P65925, EC 6.3.4.2
  UTP + L-glutamine + ATP + H2O = CTP + L-glutamate + ADP + phosphate + 2 H(+) [RHEA:26426]
  L-glutamine + H2O = L-glutamate + NH4(+) [RHEA:15889]
  UTP + NH4(+) + ATP = CTP + ADP + phosphate + 2 H(+) [RHEA:16597]
  Regulation: Allosterically activated by GTP, when glutamine is the substrate; GTP has no effect on the reaction when ammonia is the substrate. The allosteric effector GTP functions by stabilizing the protein conformation that binds the tetrahedral intermediate(s) formed during glutamine hydrolysis. Inhibited by the product CTP, via allosteric rather than competitive inhibition.
  Function: Catalyzes the ATP-dependent amination of UTP to CTP with either L-glutamine or ammonia as the source of nitrogen. Regulates intracellular CTP levels through interactions with the four ribonucleotide triphosphates.
  Evidence for the pathway: by sequence model
